MNXR195746: cinnamyl-alcohol dehydrogenase

Reaction: sinapyl alcohol + NADP(+) = H(+) + (E)-sinapaldehyde + NADPH
Mass and charge balanced.
Compounds:
- sinapyl alcohol (MNXM1368946; chebi:28813), C11H14O4, charge 0, SMILES COC1=CC(C=CCO)=CC(OC)=C1O
- NADP(+) (MNXM5; chebi:58349), C21H25N7O17P3, charge -3, SMILES NC(=O)C1=CC=C[N+]([C@@H]2O[C@H](COP(=O)([O-])OP(=O)([O-])OC[C@H]3O[C@@H](N4C=NC5=C4N=CN=C5N)[C@H](OP(=O)([O-])[O-])[C@@H]3O)[C@@H](O)[C@H]2O)=C1
- H(+) (MNXM1; mnx:PROTON), H, charge 1, SMILES [H+]
- (E)-sinapaldehyde (MNXM2283; chebi:27949), C11H12O4, charge 0, SMILES COC1=CC(/C=C/C=O)=CC(OC)=C1O
- NADPH (MNXM738702; chebi:57783), C21H26N7O17P3, charge -4, SMILES NC(=O)C1=CN([C@@H]2O[C@H](COP(=O)([O-])OP(=O)([O-])OC[C@H]3O[C@@H](N4C=NC5=C4N=CN=C5N)[C@H](OP(=O)([O-])[O-])[C@@H]3O)[C@@H](O)[C@H]2O)C=CC1
EC numbers: 1.1.1.195 (cinnamyl-alcohol dehydrogenase)

The same reaction in each source database:
- SABIO-RK 3663: NADP+ + Sinapyl alcohol = H+ + NADPH + Sinapoyl aldehyde
